# ADP-D-ribosyl-acceptor
KEGG compound C03245
Also called: (ADP-D-ribosyl)n-acceptor; (ADP-D-ribosyl)n+1-acceptor

[Reactions]
  NAD+ + ADP-D-ribosyl-acceptor <=> Nicotinamide + ADP-D-ribosyl-acceptor + H+ (R04176, EC 2.4.2.30)

[Cross-references]
  PubChem: 6115
